myricetin 3-O-[beta-D-glucosyl-(1->2)-alpha-L-rhamnoside] (cpd38532) in ModelSEED biochemistry

formula C27H29O17, charge -1; SMILES C[C@@H]1O[C@@H](Oc2c(-c3cc(O)c(O)c(O)c3)oc3cc([O-])cc(O)c3c2=O)[C@H](O[C@@H]2O[C@H](CO)[C@@H](O)[C@H](O)[C@H]2O)[C@H](O)[C@H]1O; InChIKey JRHHAUSYXYDKGJ-SEDTXNTKSA-M

Synonyms: 3-[(6-deoxy-2-O-beta-D-glucopyranosyl-alpha-L-mannopyranosyl)oxy]-5-hydroxy-4-oxo-2-(3,4,5-trihydroxyphenyl)-4H-chromen-7-olate

ChEBI 144429

Formed in:
- UDP-glucose + Myricitrin <=> UDP + H+ + myricetin 3-O-[beta-D-glucosyl-(1->2)-alpha-L-rhamnoside] (rxn54996)
Consumed in:
- Caffeoyl-CoA + myricetin 3-O-[beta-D-glucosyl-(1->2)-alpha-L-rhamnoside] <=> CoA + myricetin 3-O-[(6-O-(E)-caffeoyl-beta-D-glucosyl)-(1->2)-alpha-L-rhamnoside] (rxn54997)
- 4-Coumaroyl-CoA + myricetin 3-O-[beta-D-glucosyl-(1->2)-alpha-L-rhamnoside] <=> CoA + myricetin 3-O-[(6-O-(E)-4-coumaroyl-beta-D-glucosyl)-(1->2)-alpha-L-rhamnoside] (rxn55003)
- Feruloyl-CoA + myricetin 3-O-[beta-D-glucosyl-(1->2)-alpha-L-rhamnoside] <=> CoA + myricetin 3-O-[(6-O-[(E)-feruloyl]-beta-D-glucosyl)-(1->2)-alpha-L-rhamnoside] (rxn55004)
- Acetyl-CoA + myricetin 3-O-[beta-D-glucosyl-(1->2)-alpha-L-rhamnoside] <=> CoA + myricetin 3-O-[(6-O-acetyl-beta-D-glucosyl)-(1->2)-alpha-L-rhamnoside] (rxn55005)